Putative roles of 5-HT receptor modulation of neuronal properties in Aplysia californica
Multiple Serotonergic Mechanisms Contributing to Sensitization in Aplysia: Evidence of Diverse Serotonin Receptor Subtypes. Demian Barbas, et al. Learn Mem. 2003 Sep;10(5):373-386. PMC218003, Figure 3

Schematic representation of putative roles of 5-HT receptor modulation of neuronal properties in Aplysia californica. The sensory neuron to motor neuron synapse involved in withdrawal reflexes is used as an example. After stimulation, facilitatory serotonergic interneurons release 5-HT that binds 5-HT receptors (5-HTGPCR). The final effect of 5-HT may depend on the specific expression patterns of 5-HT receptors and signaling molecules within different cells. Binding of 5-HT to a Gs-coupled receptor stimulates adenylyl cyclase (AC; pink pathway). Activation of the cyclase increases the cAMP concentration and induces activation of the cyclic AMP-dependent protein kinase A (PKA; activation is indicated by an arrow). Activation of PKA can phosphorylate and covalently modify a number of target proteins, including components of the exocytotic machinery of release, to enhance transmitter availability and release. With repeated stimulation, PKA can recruit the extracellular signal-regulated kinase (ERK, MAPK), and can translocate to the nucleus where it phosphorylates the cyclic AMP response element binding proteins (CREBs). Phosphorylation by ERK of the repressor isoform CREB-2 removes its inhibition on CREB-1a. Phosphorylation of CREB-1a induces transcription of early/late genes containing cyclic AMP response elements, leading to growth of new synaptic connections and potentially transmitter release. Gs-coupled receptor might also activate ERK (blue pathway) by transactivation of receptor tyrosine kinases (e.g., Trk, which can be activated by neurotrophins), or by direct activation of the ERK cascade. To turn down the release of 5-HT from interneurons, Gi-coupled receptors might act as presynaptic autoreceptors (inhibition is indicated by ⊣). When expressed at the surface of sensory neurons, Gi-coupled receptors can inhibit the Gs-dependent activation of the cyclase and turn down the cascade (red pathway). Under sustained release of 5-HT, Gi-coupled receptors might complement the activation of the ERK pathway by transactivation of Trks or direct activation of ERK components. Besides the PKA-signal pathway, there is a phospholipase C-PKC signaling pathway activated by 5-HT receptors (beige pathway). Gq-coupled receptor-activated phospholipase C (PLC) produces diacylglycerol (DAG) and inositol triphosphate (IP3) by cleaving the phosphatidyl inositol PIP2. IP3 is water-soluble, and can diffuse into the cytoplasm. There it binds to a receptor on the endoplasmic reticulum to release Ca2+ from internal stores. DAG remains in the membrane, where it activates the protein kinase C (PKC). Gq-coupled receptors might also be capable of enhancing the activation of the ERKs. For clarity only, two different sets of Trk receptors and ERK appear on the figure; there is no evidence that Gi-, Gs-, or Gq-activated pathways modulate distinct pools of ERK. Transmitter availability and release can also be dependent on activation of other signaling molecules (e.g., PKC, Ca2+) as shown by gray arrows. Speculative interactions are represented by (- - -). The molecular mechanisms underlying serotonergic modulation of MNs are still poorly understood and were omitted on this diagram.
